Regulon: T-box(Pro) regulon
Species: Clostridium phytofermentans ISDg
Database: RegPrecise 3
Biological process: Amino acid metabolism
Effector: Pro-tRNA
Regulator family: RF00230
Regulog: T-box(Pro) - Clostridiaceae
Regulator type: RNA regulatory element
Size: 1 genes in 1 operons
Method: comparative genomics reconstruction; positions are relative to the first gene's start codon

Regulated operons:
- proS2. Element: GAAAGTTGCGATGAA... at -344 (score 110.3). Genes: proS2: Prolyl-tRNA synthetase (EC 6.1.1.15) ## Archaeal type.
